Organism: Homo sapiens

Ligands in cell-cell communication lists:
CDH1 (Cadherin-1): listed by CellTalkDB, EMBRACE (via LIANA), LIANA consensus, LRdb, NicheNet v1, OmniPath ligrecextra, Ramilowski 2015, iTALK; putative; predicted; PMID 32196115
NCAN (Neurocan core protein): listed by CellTalkDB, EMBRACE (via LIANA), LIANA consensus, LRdb, NicheNet v2, OmniPath ligrecextra, Ramilowski 2015, iTALK; putative; PMID 32196115
[this receptor] (Cadherin-2): listed by CellChatDB v2, CellPhoneDB v5, ConnectomeDB2025, NicheNet v1, NicheNet v2; CDH signalling; cell-cell contact; KEGG: hsa04514; Adhesion by Cadherin; adhesion-adhesion; PMID 12095980
CDH4 (Cadherin-4): listed by ConnectomeDB2025; inferred from the human pair; PMID 10662782
FCER2 (Low affinity immunoglobulin epsilon Fc receptor): listed by ICELLNET v2; PMID 35922511
KLRG1 (Killer cell lectin-like receptor subfamily G member 1): listed by ConnectomeDB2025; inferred from the human pair; PMID 16461340, 19855082
PTPRC (Receptor-type tyrosine-protein phosphatase C): listed by NicheNet v1; predicted
WNT3 (Proto-oncogene Wnt-3): listed by NicheNet v1; predicted
WNT3A (Protein Wnt-3a): listed by NicheNet v1; predicted

Receptor: CDH2
Protein name: Cadherin-2